EC 1.1.99.B12: littorine mutase/monooxygenase (BRENDA)
Reaction: (R)-littorine + acceptor = hyoscyamine aldehyde + reduced acceptor
Class: Oxidoreductases > Acting on the CH-OH group of donors > With unknown physiological acceptors
Synonyms: CYP80F1

Protein:
- CYP80F1 (Q1A1B0); Hyoscyamus niger [Li 2006]

Substrates and products:
- (R)-littorine + acceptor -> 3'-hydroxylittorine + reduced acceptor (expression in yeast confirms that CYP80F1 catalyzes the oxidation of (R)-littorine with rearrangement to form hyoscyamine aldehyde, a putative precursor to hyoscyamine, and without rearrangement to form 3'-hydroxylittorine); Hyoscyamus niger [Li 2006]
- (R)-littorine + acceptor -> hyoscyamine aldehyde + reduced acceptor (expression in yeast confirms that CYP80F1 catalyzes the oxidation of (R)-littorine with rearrangement to form hyoscyamine aldehyde, a putative precursor to hyoscyamine, and without rearrangement to form 3'-hydroxylittorine); Hyoscyamus niger [Li 2006]
- (S)-littorine + acceptor -> (2'S,3'S)-3'-hydroxylittorine + (2'S,3'R)-3'-hydroxylittorine + ? (products are (2'S,3'S)-3'-hydroxylittorine, and a minor amount of (2'S,3'R)-3'-hydroxylittorine); Hyoscyamus niger [Li 2006]

Cofactors:
- production of the corresponding compounds was found to be dependent on NADPH, but not NADH; Hyoscyamus niger [Li 2006]

Function:
- malfunction (silencing CYP80F1 results in reduced hyoscyamine levels and the accumulation of littorine); Hyoscyamus niger [Li 2006]
- physiological function (involvement of the enzyme (CYP80F1) in the tropane alkaloid pathway, in the rearrangement of littorine to hyoscyamine); Hyoscyamus niger [Li 2006]

Source tissue:
- root (root-specific expression); Hyoscyamus niger [Li 2006]

Cloning:
- expression in yeast. CYP80F1 ORF is cloned into the vector pMDC32 and is used to generate Nicotiana tabacum hairy root cultures. Hyoscyamus niger hairy root cultures are generated in which CYP80F1 is overexpressed; Hyoscyamus niger [Li 2006]

Names used:
- CYP80F1; Hyoscyamus niger [Li 2006]

References:
[Li 2006] Li, R.; Reed, D.W.; Liu, E.; Nowak, J.; Pelcher, L.E.; Page, J.E.; Covello, P.S. Functional genomic analysis of alkaloid biosynthesis in Hyoscyamus niger reveals a cytochrome P450 involved in littorine rearrangement (2006), Chem. Biol., 13, 513-520.